Possible Homo sapiens genes, matched automatically to the figure's text: RHOA, RAC2, RAC1, TEC, RHOH, ITGA4, ITGAM, CXCR4, ITGB2, THY1, VASP, JAM3, ITGAL, JAM2, CD99

Caption: The results of pathway enrichment analysis. The significant genes were then divided into up‐regulated and down‐regulated sets. (a) We subjected the up‐regulated gene to pathway enrichment analysis with Partek. The most significant pathway identified was the leukocyte transendothelial migration pathway (p = .002) and the genes involved in this pathway are highlighted with a brown box
Paper: MiR‐182‐5p enhances in vitro neutrophil infiltration in Kawasaki disease. Sung‐Chou Li, et al. Mol Genet Genomic Med. 2019 Dec;7(12):e990. PMC6900372, F4
Pathway figure: The results of pathway enrichment analysis
